Myofiber: Glucocorticoid-induced atrophy
Organism: Homo sapiens
SIGNOR pathway: SIGNOR-MyoATRView

FOXO and Glucocorticoid receptor regulate the expression of two genes principally involved in the majority of atrophies. FOXO family members are involved in the activation of atrogenes such as Atrogin-1 and MuRF-1. Like FOXOs, Dexamethasone interacts and activates the glucocorticoid receptor that subsequentially leads to Atrogin-1 and MuRF-1 gene activation. Atrogin-1 and MuRF-1 induce atrophy by promoting protein degradation phenomena.

Causal relations, from stimulus to outcome:
1. dexamethasone (chemical) up-regulates the activity of NR3C1 by chemical activation.
  Evidence (PMID 8282004; Chlorocebus aethiops, COS-1 cell): The sex steroid progesterone bound with an affinity (ki < 0.01 nM) even higher than that of aldosterone to the human mineralocorticoid receptor and effectively antagonized the effect of aldosterone via the human mineralocorticoid receptor in functional co-transfection assays. This indicates that progesterone has potent antimineralocorticoid properties, while its antiglucocorticoid effects were less pronounced. The partial agonistic activities of antihormones in this assay suggest a direct interaction of antihormone-receptor complexes with the response elements on the DNA. aldosterone shows a higher functional sensitivity for the human mineralocorticoid receptor than deoxycorticosterone (higher affinity) or cortisol (similar affinity). Moreover, the very high binding affinity of the human mineralocorticoid receptor for progesterone (k i < 0.0l nM) in combination with the very low agonistic activity indicates that progesterone may act as a potent human mineralocorticoid receptor antagonist that is even more effective than spironolactone (k~ = 5.7 nM), which displays no partial agonistic activity (fig. 4).
2. dexamethasone (chemical) up-regulates NR3C1 by chemical activation.
  Evidence (PMID 27660409; Homo sapiens; diabetic macular edema): They differ according to their glucocorticoid-receptor binding affinities (dexamethasone > triamcinolone > fluocinolone) and their lipophilicity (triamcinolone > fluocinolone > dexamethasone), characteristics that may partially explain their relative potencies
  Evidence (PMID 20956975; Homo sapiens): Glucocorticoids, such as dexamethasone, have been used as in vitro inducers of adipogenesis. However, the roles of the glucocorticoid receptor (gr) in adipogenesis have not been well characterized yet. Here, we show that inhibition of gr activity using the gr antagonist ru486 prevents human mesenchymal stem cell and mouse embryonic fibroblast (mef) differentiation into adipocytes
3. NR3C1 (Glucocorticoid receptor) up-regulates the quantity of FOXO3 by transcriptional regulation.
  Evidence (PMID 22848740; Mus musculus): We show that FOXO3 is an immediate early glucocorticoid receptor (GR) target, whose transcription is even further enhanced by conditions that mimic metabolic stress.
4. NR3C1 increases the expression of TRIM63 by transcriptional regulation (indirect).
  Evidence (PMID 18612045; Mus musculus): Consistent with these findings, DEX-induced upregulation of MuRF1 is significantly attenuated in mice expressing a homodimerization-deficient GR despite no effect on the degree of muscle loss in these mice vs. their wild-type counterparts. Finally, chromatin immunoprecipitation analysis reveals that both GR and FOXO1 bind to the endogenous MuRF1 promoter in C(2)C(12) myotubes, and IGF-I inhibition of DEX-induced MuRF1 expression correlates with the loss of FOXO1 binding.
5. FOXO3 (Forkhead box protein O3) up-regulates the quantity of FOXO3 by transcriptional regulation.
  Evidence (PMID 22848740): We show that FOXO3 binds and activates its own promoter via a positive autoregulatory feedback loop
6. FOXO3 increases the expression of TRIM63 by transcriptional regulation (indirect).
  Evidence (PMID 21798082; Homo sapiens, muscle): Foxo factors are required for the transcriptional regulation of the ubiquitin ligases atrogin-1, also called muscle atrophy f-box (mafbx) and muscle ring finger 1 (murf1), leading to the ubiquitylation of myosin and other muscle proteins, and their degradation via the proteasome.
7. FOXO3 increases the expression of FBXO32 by transcriptional regulation (indirect).
  Evidence (PMID 15109499; Homo sapiens): Moreover, constitutively active Foxo3 acts on the atrogin-1 promoter to cause atrogin-1 transcription and dramatic atrophy of myotubes and muscle fibers.
  Evidence (PMID 15109499; Mus musculus, C2C12 cell): Constitutively active Foxo3 acts on the atrogin-1 promoter to cause atrogin-1 transcription and dramatic atrophy of myotubes and muscle fibers
  Evidence (PMID 21798082; Homo sapiens, muscle): Foxo factors are required for the transcriptional regulation of the ubiquitin ligases atrogin-1, also called muscle atrophy f-box (mafbx) and muscle ring finger 1 (murf1), leading to the ubiquitylation of myosin and other muscle proteins, and their degradation via the proteasome.
8. FOXO3 up-regulates Muscle_atrophy (phenotype) (indirect).
  Evidence (PMID 15109499; Mus musculus, skeletal muscle): Foxo transcription factors induce the atrophy-related ubiquitin ligase atrogin-1 and cause skeletal muscle atrophy.
9. TRIM63 (E3 ubiquitin-protein ligase TRIM63) up-regulates the activity of Muscle_atrophy (phenotype) (indirect).
  Evidence (PMID 25549588; Mus musculus): Muscle-specific ubiq- uitin ligases, muscle-specific RING-finger 1 (MURF1; also known as TRIM63)12 and atrogin 1 (also known as MAFBX), are markedly induced in almost all types of atrophy.
10. FBXO32 (F-box only protein 32) up-regulates Muscle_atrophy (phenotype) (indirect).
  Evidence (PMID 25096180; Mus musculus): Muscle RING finger 1 (MuRF1) and muscle atrophy F-box (MAFbx)/atrogin-1 were identified more than 10 years ago as two muscle-specific E3 ubiquitin ligases that are increased transcriptionally in skeletal muscle under atrophy-inducing conditions, making them excellent markers of muscle atrophy
  Evidence (PMID 20871233; Mus musculus, skeletal muscle): Atrogin-1, but not MuRF-1, was induced at both the gene and protein level as ApcMin/+ mice aged from 3 to 6 months of age, going from a pre-cachectic to a cachectic state. Atrogin-1 mRNA and protein levels were also elevated in ApcMin/+ mice when we over-expressed IL-6 in the circulation.
  Evidence (PMID 11717410; Mus musculus, skeletal muscle): Atrogin-1 is one of the few examples of an F-box protein or Ub-protein ligase (E3) expressed in a tissue-specific manner and appears to be a critical component in the enhanced proteolysis leading to muscle atrophy in diverse diseases
11. FBXO32 up-regulates the activity of Muscle_atrophy (phenotype) (indirect).
  Evidence (PMID 25549588; Mus musculus): Muscle-specific ubiq- uitin ligases, muscle-specific RING-finger 1 (MURF1; also known as TRIM63)12 and atrogin 1 (also known as MAFBX)8, are markedly induced in almost all types of atrophy.

Genes: FBXO32, FOXO3, NR3C1, TRIM63